Rifamycin biosynthetic gene cluster (DoBISCUIT) (part 2 of 4)

Organism: Amycolatopsis mediterranei; strain S699

- Rifam_00270 (AF040570 68818-69006, +): hypothetical protein. 5.4 hypothetical protein
  note: ORF1
  PMID 9512878: Biosynthesis of the ansamycin antibiotic rifamycin: deductions from the molecular analysis of the rif biosynthetic gene cluster of Amycolatopsis mediterranei S699. (Chem Biol. , 1998) Curator's comment: ansamycin系抗生物質rifamycinの生合成gene clusterの報告。 Orf1(62aa): Unknown
- rifG (Rifam_00280, AF040570 69003-70058, +): putative aminodehydroquinate synthase. AHBA; 2.2 modification addition of starter unit; EC 4.2.3.-
  note: aminodehydroquinate synthase
  PMID 9512878: Biosynthesis of the ansamycin antibiotic rifamycin: deductions from the molecular analysis of the rif biosynthetic gene cluster of Amycolatopsis mediterranei S699. (Chem Biol. , 1998) PMID 11278540: Mutational analysis and reconstituted expression of the biosynthetic genes involved in the formation of 3-amino-5-hydroxybenzoic acid, the starter unit of rifamycin biosynthesis in amycolatopsis Mediterranei S699. (J Biol Chem. , 2001) Curator's comment: [PMID: 9512878](1998) ansamycin系抗生物質rifamycinの生合成gene clusterの報告。 RifG(336aa): Aminodehydroquinate synthase RifGは、PKSのstarter unitのAHBA合成経路にあるaminoDAHP→aminoDHQの反応を触媒すると考えられている。 AHBA: 3-amino-5-hydroxybenzoic acid aminoDAHP: 3,4-dideoxy-4-amino-D-arabino-heptulosonate 7-phosphate aminoDHQ: 5-deoxy-5-amino-3-dehydroquinic acid --- [PMID: 11278540](2001) rifamycinと関連ansamycinsのPKS starter 3-amino-5-hydroxybenzoic acid (AHBA)の生合成経路について調査。関連遺伝子の不活化、異種性発現、中間体を基質とした反応確認など。 RifG: Aminodehydroquinate synthase rifH, -G, and -J genesの遺伝子産物は shikimate biosynthesis pathwayに関連する酵素に似ている。rifH, G, Jの各mutantは成長に影響を与えないので、shikimate pathwayに直接関連しないことがわかる。また、mutantでもrifamycin B産生をある程度保つことから、shikimate pathwayのgeneが代替していると考えられる。 AHBA biosynthetic genesをプラスミドに組み込んだS. coelicolor YU105を使ってAHBA生産を調べると、rifGを除いた場合はAHBA biosynthetic genesが全て揃っている場合と比較して、AHBAの生産量が約10%にまで落ちることが示されており、rifGはAHBAの生産に関与していることが示されている。 Related Reference ACC P0A4Z4 PmId PMID 17586643: Functional characterization by genetic complementation of aroB-encoded dehydroquinate s
- rifH (Rifam_00290, AF040570 70055-71380, +): 3,4-dideoxy-4-amino-D-arabino-heptulosonate 7-phosphate synthase aminoDAHP synthase. AHBA; 2.2 modification addition of starter unit
  note: aminoDAHP synthase
  PMID 9512878: Biosynthesis of the ansamycin antibiotic rifamycin: deductions from the molecular analysis of the rif biosynthetic gene cluster of Amycolatopsis mediterranei S699. (Chem Biol. , 1998) PMID 11278540: Mutational analysis and reconstituted expression of the biosynthetic genes involved in the formation of 3-amino-5-hydroxybenzoic acid, the starter unit of rifamycin biosynthesis in amycolatopsis Mediterranei S699. (J Biol Chem. , 2001) PMID 11804477: Biosynthesis of 1-deoxy-1-imino-D-erythrose 4-phosphate: a defining metabolite in the aminoshikimate pathway. (J Am Chem Soc. , 2002) Curator's comment: [PMID: 9512878](1998) ansamycin系抗生物質rifamycinの生合成gene clusterの報告。 RifH(441aa): aminoDAHP synthase RifHは、rifamycin PKSのstarter unitであるAHBAの合成過程で、aminoDAHP(3,4-dideoxy-4-amino-D-arabino-heptulosonate 7-phosphate)の生成を触媒すると考えられている。 --- [PMID: 11278540](2001) rifamycinと関連ansamycinsのPKS starter 3-amino-5-hydroxybenzoic acid (AHBA)の生合成経路について調査。関連遺伝子の不活化、異種性発現、中間体を基質とした反応確認など。 RifH: aminoDAHP synthase rifH, -G, and -J genesの遺伝子産物は shikimate biosynthesis pathwayに関連する酵素に似ている。rifH, G, Jの各mutantは成長に影響を与えないので、shikimate pathwayに直接関連しないことがわかる。また、mutantでもrifamycin B産生をある程度保つことから、shikimate pathwayのgeneが代替していると考えられる。 --- [PMID: 11804477](2002) starter AHBAの前駆体aminoDAHP合成が、3-amino-3-deoxy-D-fructose 6-phosphate(aminoF6P)に由来することを確認している。 aminoF6P, D-ribose 5-phosphate(R5P), phosphoenolpyruvate(PEP), E.coli transketolase_TktA, A. mediterranei RifH aminoDAHP synthase(64units)で反応すると、aminoDAHP, 
- rifI (Rifam_00300, AF040570 71400-72191, +): aminoshikimate dehydrogenase. (AHBA); 2.2 modification addition of starter unit
  note: aminoquinate dehydrogenase
  PMID 9512878: Biosynthesis of the ansamycin antibiotic rifamycin: deductions from the molecular analysis of the rif biosynthetic gene cluster of Amycolatopsis mediterranei S699. (Chem Biol. , 1998) PMID 11278540: Mutational analysis and reconstituted expression of the biosynthetic genes involved in the formation of 3-amino-5-hydroxybenzoic acid, the starter unit of rifamycin biosynthesis in amycolatopsis Mediterranei S699. (J Biol Chem. , 2001) Curator's comment: [PMID: 9512878](1998) ansamycin系抗生物質rifamycinの生合成gene clusterの報告。 RifI(263aa): Aminoquinate dehydrogenase RifI は3-dehydroshikimate→shikimateへの可逆的還元をするAroEに似ている。 この反応や類似反応は、AHBA形成に必要ではない。 RifI は、aminoDHQ or aminoDHSが異常に減ったときにaminoquinate or aminoshikimateのC-3をreoxidizeすると推測。この仮説を裏付ける証拠なし。 -- [PMID: 11278540](2001) rifamycinと関連ansamycinsのPKS starter 3-amino-5-hydroxybenzoic acid (AHBA)の生合成経路について調査。関連遺伝子の不活化、異種性発現、中間体を基質とした反応確認など。 RifI: Aminoquinate dehydrogenase E.coliで発現されたrifI recombinant proteinはshikimate, aminoshikimate, and aminoquinateを3-dehydrogenationできるが、quinateではできない(ref51:Synthesis of (-)-3-Amino-3-deoxyquinic Acid. J. Org. Chem. 1998)。 S. coelicolor YU105でのAHBA産生は発現ベクターにあるrifI geneの存在によって明らかに抑制される。 rifI を破壊してもrifamycin B産生には影響なし。 AHBAを補充してもwild株のrifamycin B合成は増加しないことが過去の実験で示唆されている。 AHBAはA. mediterraneiの細胞でとても安定し、実質的分解なしに全発酵過程の間ずっと維持される。 AHBAの蓄積は、通常のshikimate pathway関連酵素機能の阻害や抑制を導いたり、他の細胞毒性を引き起こすかもしれない。 以上からRifI は、 aminoDHQ and/or aminoDHS → 3-deoxy-3-aminoquinic acid and/or 5-deoxy-5-aminoshikimic acid の変換を
- rifK (Rifam_00310, AF040570 72331-73497, +): 3-amino-5-hydroxybenzoic acid synthase/UDP-3-keto-D-glucose aminotransferase AHBA synthase/UDP-3-keto-D-glucose aminotransferase. AHBA; 2.2 modification addition of starter unit; EC 4.2.1.144
  note: AHBA synthase
  PMID 9497318: 3-Amino-5-hydroxybenzoic acid synthase, the terminal enzyme in the formation of the precursor of mC7N units in rifamycin and related antibiotics. (J Biol Chem. , 1998) PMID 9512878: Biosynthesis of the ansamycin antibiotic rifamycin: deductions from the molecular analysis of the rif biosynthetic gene cluster of Amycolatopsis mediterranei S699. (Chem Biol. , 1998) PMID 10433690: Crystal structure of 3-amino-5-hydroxybenzoic acid (AHBA) synthase. (Biochemistry. , 1999) PMID 11278540: Mutational analysis and reconstituted expression of the biosynthetic genes involved in the formation of 3-amino-5-hydroxybenzoic acid, the starter unit of rifamycin biosynthesis in amycolatopsis Mediterranei S699. (J Biol Chem. , 2001) PMID 12207505: Characterization of the early stage aminoshikimate pathway in the formation of 3-amino-5-hydroxybenzoic acid: the RifN protein specifically converts kanosamine into kanosamine 6-phosphate. (J Am Chem Soc. , 2002) PMID 21081954: The biosynthesis of 3-amino-5-hydroxybenzoic acid (AHBA), the precursor of mC7N units in ansamycin and mitomycin antibiotics: a review. (J Antibiot (Tokyo). , 2011) Curator's comment: [PMID: 9497318](1998) S699株使用。 gene name表記なし。AHBA synthase配列記載あり、このORFに一致。 また、rifamycin cluster報告論文[PMID: 9512878]でも引用されている。 AHBA synthaseをA.mediterraneiから精製、クローニング、シークエンス、E.coliで過剰発現、recombinant enzyme活性確認。 AHBA synthaseをコードする遺伝子の不活化でrifamycin非産生、AHBA synthaseで補うと産生回復。 AHBA synthaseは、rifamycin PKSのstarter unitであるAHBAの合成過程で、aminoDHS→A
- rifL (Rifam_00320, AF040570 73571-74647, +): UDP-glucose C-3 dehydrogenase. AHBA; 2.2 modification addition of starter unit
  note: putative oxidoreductase
  PMID 9512878: Biosynthesis of the ansamycin antibiotic rifamycin: deductions from the molecular analysis of the rif biosynthetic gene cluster of Amycolatopsis mediterranei S699. (Chem Biol. , 1998) PMID 11278540: Mutational analysis and reconstituted expression of the biosynthetic genes involved in the formation of 3-amino-5-hydroxybenzoic acid, the starter unit of rifamycin biosynthesis in amycolatopsis Mediterranei S699. (J Biol Chem. , 2001) PMID 12207504: Kanosamine biosynthesis: a likely source of the aminoshikimate pathway's nitrogen atom. (J Am Chem Soc. , 2002) PMID 12207505: Characterization of the early stage aminoshikimate pathway in the formation of 3-amino-5-hydroxybenzoic acid: the RifN protein specifically converts kanosamine into kanosamine 6-phosphate. (J Am Chem Soc. , 2002) PMID 21081954: The biosynthesis of 3-amino-5-hydroxybenzoic acid (AHBA), the precursor of mC7N units in ansamycin and mitomycin antibiotics: a review. (J Antibiot (Tokyo). , 2011) Curator's comment: [PMID: 9512878](1998) ansamycin系抗生物質rifamycinの生合成gene clusterの報告。 RifL(360aa): oxidoreductase --- [PMID: 11278540](2001) rifamycinと関連ansamycinsのPKS starter 3-amino-5-hydroxybenzoic acid (AHBA)の生合成経路について調査。関連遺伝子の不活化、異種性発現、中間体を基質とした反応確認など。 RifL: oxidoreductase rifLは、PKSのstarter unitであるAHBAの合成に必要十分な7genes(rifG, H, J, K, L, M, N)のひとつだが、rifH, G, Jと異なりshikimate pathway関連遺伝子には似ていない。 rifL mutantの実験から、aminoDAHP形成への関与やAHBA synthaseの酵素活性に影響を及ぼすことが示唆されている。 --- [PMID: 12207504](2002) UDP-6,6-[2H2]-glucose
- rifM (Rifam_00330, AF040570 74662-75360, +): putative hydrolase. AHBA; 2.2 modification addition of starter unit
  note: putative phosphatase
  PMID 9512878: Biosynthesis of the ansamycin antibiotic rifamycin: deductions from the molecular analysis of the rif biosynthetic gene cluster of Amycolatopsis mediterranei S699. (Chem Biol. , 1998) PMID 11278540: Mutational analysis and reconstituted expression of the biosynthetic genes involved in the formation of 3-amino-5-hydroxybenzoic acid, the starter unit of rifamycin biosynthesis in amycolatopsis Mediterranei S699. (J Biol Chem. , 2001) PMID 12207505: Characterization of the early stage aminoshikimate pathway in the formation of 3-amino-5-hydroxybenzoic acid: the RifN protein specifically converts kanosamine into kanosamine 6-phosphate. (J Am Chem Soc. , 2002) Curator's comment: [PMID: 9512878](1998) ansamycin系抗生物質rifamycinの生合成gene clusterの報告。 RifM(232aa): phosphatase --- [PMID: 11278540](2001) rifamycinと関連ansamycinsのPKS starter 3-amino-5-hydroxybenzoic acid (AHBA)の生合成経路について調査。関連遺伝子の不活化、異種性発現、中間体を基質とした反応確認など。 RifM: phosphatase rifMは、PKSのstarter unitであるAHBAの合成に必要十分な7genes(rifG, H, J, K, L, M, N)のひとつだが、rifH, G, Jと異なりshikimate pathway関連遺伝子には似ていない。 rifM mutantの実験から、AHBA生合成の早期段階で作用し、aminoDAHP形成か、それより前で関与することが示唆されている。 --- [PMID: 12207505](2002) A.mediterraneiのrifN mutantは、rifLとrifMのmutant両方を相補してrifamycin B産生を回復することができたので、RifLとRifMは経路においてRifNより前で機能しなくてはいけない。 UDP-kanosamine→kanosamineへ触媒するのがRifMであるというschemaあるが、詳細な根拠なし。 Related Reference ACC Q9X0Y1 PmId PMID 15808744: Enzyme genomics: Application of general enzymatic screens to discover new enzymes. (FEMS Microbiol Rev. , 2005
- rifN (Rifam_00340, AF040570 75365-76276, +): kanosamine kinase. AHBA; 2.2 modification addition of starter unit
  note: kanosamine kinase
  PMID 9512878: Biosynthesis of the ansamycin antibiotic rifamycin: deductions from the molecular analysis of the rif biosynthetic gene cluster of Amycolatopsis mediterranei S699. (Chem Biol. , 1998) PMID 11278540: Mutational analysis and reconstituted expression of the biosynthetic genes involved in the formation of 3-amino-5-hydroxybenzoic acid, the starter unit of rifamycin biosynthesis in amycolatopsis Mediterranei S699. (J Biol Chem. , 2001) PMID 12207505: Characterization of the early stage aminoshikimate pathway in the formation of 3-amino-5-hydroxybenzoic acid: the RifN protein specifically converts kanosamine into kanosamine 6-phosphate. (J Am Chem Soc. , 2002) Curator's comment: [PMID: 9512878](1998) ansamycin系抗生物質rifamycinの生合成gene clusterの報告。 RifN(303aa): kinase --- [PMID: 11278540](2001) rifamycinと関連ansamycinsのPKS starter 3-amino-5-hydroxybenzoic acid (AHBA)の生合成経路について調査。関連遺伝子の不活化、異種性発現、中間体を基質とした反応確認など。 どちらもRifN: kinase rifNは、PKSのstarter unitであるAHBAの合成に必要十分な7genes(rifG, H, J, K, L, M, N)のひとつだが、rifH, G, Jと異なりshikimate pathway関連遺伝子には似ていない。 rifN mutantの実験から、AHBA生合成の早期段階で作用し、aminoDAHP形成か、それより前で関与することが示唆されている。 --- [PMID: 12207505](2002) rifNについての実験論文。 E.coliでHis6 fusion proteinとして過剰発現、精製したRifNの基質特異性を様々な糖で確認。kanosamineのみが反応し、この反応生成物をNMRなどで解析したところ、kanosamine 6-phosphateと同定された。 よって、RifNはkanosamine kinase kanosamine → kanosamine 6-phosphate
- rifO (Rifam_00350, AF040570 76343-77110, +): hypothetical protein. 5.4 hypothetical protein
  note: putative regulatory protein
  PMID 9512878: Biosynthesis of the ansamycin antibiotic rifamycin: deductions from the molecular analysis of the rif biosynthetic gene cluster of Amycolatopsis mediterranei S699. (Chem Biol. , 1998) PMID 11278540: Mutational analysis and reconstituted expression of the biosynthetic genes involved in the formation of 3-amino-5-hydroxybenzoic acid, the starter unit of rifamycin biosynthesis in amycolatopsis Mediterranei S699. (J Biol Chem. , 2001) Curator's comment: [PMID: 9512878](1998) ansamycin系抗生物質rifamycinの生合成gene clusterの報告。 RifO(261aa): putative regulator --- [PMID: 11278540](2001) rifamycinと関連ansamycinsのPKS starter 3-amino-5-hydroxybenzoic acid (AHBA)の生合成経路について調査。関連遺伝子の不活化、異種性発現、中間体を基質とした反応確認など。 RifOはregulatory genes(詳細不明)への相同性が見られるが、不活化してもrifamycin B形成は減らなかった。
- Rifam_00360 (AF040570 77187-78119, +): putative esterase. 5.1 general function
  note: ORF2
  PMID 9512878: Biosynthesis of the ansamycin antibiotic rifamycin: deductions from the molecular analysis of the rif biosynthetic gene cluster of Amycolatopsis mediterranei S699. (Chem Biol. , 1998) Curator's comment: ansamycin系抗生物質rifamycinの生合成gene clusterの報告。 Orf2(310aa): esterase Orf2はMycobacteriumの機能不明な遺伝子産物にとても相同性がある。これらはesteraseや、部分的にlipaseに高idである。 Related Reference ACC O06441 PmId PMID 9143135: Molecular analysis of the Rhodococcus sp. strain H1 her gene and characterization of its product, a heroin esterase, expressed in Escherichia coli. (Appl Environ Microbiol. , 1997) Curator's comment: 9th, id50%, 1e-68 Rhodococcus sp._her Heroin esterase Rhodococcus sp. strain H1のheroin esteraseに関する文献。精製したheroin esteraseのN末端アミノ酸配列よりプライマーを設計してPCRで増幅させてプローブを作成し、サザンブロットによって遺伝子herをクローニングしている。また、得られたher遺伝子をE. coliで発現させて精製し、活性や諸性質を確認している。
- rifP (Rifam_00370, AF040570 78416-79984, +): rifamycin resistance transporter. 4.3 transport
  note: putative efflux transporter protein
  PMID 9512878: Biosynthesis of the ansamycin antibiotic rifamycin: deductions from the molecular analysis of the rif biosynthetic gene cluster of Amycolatopsis mediterranei S699. (Chem Biol. , 1998) PMID 17351715: RifP; a membrane protein involved in rifamycin export in Amycolatopsis mediterranei. (Biotechnol Lett. , 2007) Curator's comment: [PMID: 9512878](1998) ansamycin系抗生物質rifamycinの生合成gene clusterの報告。 RifP(525aa): (antibiotic efflux/resistance) --- [PMID: 17351715](2007)abstract rifP geneの発現停止株では細胞外のrifamycin Bが70%減少し、RifPに期待される53kDaタンパクも膜分画にみられない。 2D構造解析から、Drug:H+ antiporter familyに属することが示された。
- rifQ (Rifam_00380, AF040570 80000-80728, +): putative TetR family transcriptional regulator. 4.1 transcriptional regulator
  note: putative tetR-like transcription regulatory protein
  PMID 9512878: Biosynthesis of the ansamycin antibiotic rifamycin: deductions from the molecular analysis of the rif biosynthetic gene cluster of Amycolatopsis mediterranei S699. (Chem Biol. , 1998) Curator's comment: ansamycin系抗生物質rifamycinの生合成gene clusterの報告。 RifQ(242aa): transcriptional repressor RifQはおそらくrifPQ operon発現の自己調節を操作する。 Related Reference ACC Q9AJL5 NITE Virg_00370 PmId PMID 11222601: Identification of the varR gene as a transcriptional regulator of virginiamycin S resistance in Streptomyces virginiae. (J Bacteriol. , 2001) Curator's comment: 2nd, id65%, 2e-85 Streptomyces virginiae_varR VarR S. virginiaeでのVirginiamycin S(VS)排出に関与する遺伝子の制御を行う。 VS存在依存に発現が上昇。 ACC Q9F0Y2 PmId PMID 11050092: A transcriptional regulator of a pristinamycin resistance gene in Streptomyces coelicolor. (J Biol Chem. , 2001) Curator's comment: 4th, id49%, 1e-48 Streptomyces coelicolor Pip pristinamycin-induced transcriptional regulator. 精製し、promoterとのaffinity等確認している。